Organism: Mus musculus
Source: miRTarBase
Content: experimentally tested microRNA to target interactions; genes are those of the organism named

Weak evidence from HITS-CLIP, PMID 21258322 (2):
Pi15 Tmcc3

Weak evidence from HITS-CLIP, PMID 23142080 (2):
Bmp2, Dcaf6

Weak evidence from HITS-CLIP, PMID 23597149 (7):
Mup15 Mup14 Mup19 Mup10 Mup11 Mup17 Mup12

Weak evidence from HITS-CLIP, PMID 25083871 (1):
Ncoa7

microRNA: mmu-miR-378b
